Data on one enzyme class from the literature (BRENDA) (part 4 of 16)
Reaction: endonucleolytic cleavage of RNA, removing 5'-extranucleotides from tRNA precursor

Substrates and products (continued):
- substrate specificities of enzyme forms RNase P and RNase MRP; Homo sapiens, Saccharomyces cerevisiae [Xiao 2001]
- substrate used in assays is Escherichia coli pre-tRNATyr; Triticum aestivum [Krehan 2012]
- substrates are mitochondrial tRNACys precursor variants; Arabidopsis thaliana [Gobert 2013]
- targeting of any mRNA for cleavage by the enzyme with aid of external guide sequences EGS, e.g. EGS with chloramphenicol acetyltransferase mRNA from cat, or EGS with gyrase A mRNA from Salmonella typhimurium, forming a complex with the complementary RNA substrate sequence, overview; Escherichia coli [Gopalan 2002]
- the RNA subunit alone is not active; Cyanophora paradoxa [Gopalan 2002]
- the RNA subunit can cleave tRNA substrate in absence of the protein subunit; Bacillus subtilis [Krasilnikov 2003]
- the RNA subunit is the catalytic subunit, while the protein subunits are essential for substrate binding, broad substrate specificity; Staphylococcus aureus, Escherichia coli [Christian 2002b]
- the enzyme PRORP1 cleaves pre-tRNAs substrates lacking an anticodon arm, the recognition mechanism involves the D-TpsiC loops in tRNA, overview. It is also active on Thermus thermophilus pre-tRNAGly; Arabidopsis thaliana [Howard 2013]
- the enzyme PRORP1 cleaves pre-tRNAs substrates lacking an anticodon arm,n recognition mechanism involves the D-TpsiC loops in tRNA, overview; Thermotoga maritima [Howard 2013]
- the enzyme catalyzes the 5' end maturation of precursor tRNAs (pre-tRNAs). Inner-sphere coordination of divalent metal ions to PRNA is essential for catalytic activity, but not for the formation of the RNase P-pre-tRNA complex, which undergoes an essential conformational change before the cleavage step; Bacillus subtilis [Hsieh 2010]
- the guanine riboswitch encoded upstream of xpt-pbuX operon, is not cleaved; Bacillus subtilis, Bacillus subtilis 168 [Seif 2008]
- the ptRNA substrates are 5'-end-labeled with [gamma-32P]ATP and T4 polynucleotide kinase, after dephosphorylation by alkaline phosphatase, in reaction with RNase P holoenzyme; product: formation of products from two substrates independently in the same reaction, ptRNAfMet47 and ptRNAMet82 are modified for eparation by PAGE by the addition of two extra G nucleotides to the 5' end of the leader sequence, giving rise to ptRNAfMet47(+2) and ptRNAMet82(+2); Escherichia coli [Yandek 2013]
- the recombinant holoenzyme and the Rpp20p subunit display ATPase activity; Homo sapiens [Xiao 2002]
- usage of model hairpin loop RNA substrates, e.g. pMini3bpUG, pATSerCG or pATSerUG, secondary structures, overview; Escherichia coli [Wu 2012]
- yeast RNase P may process antisense RNAs from genes encoding ribosomal proteins; Saccharomyces cerevisiae [Lai 2010a]
- 4.5S RNA, precursor to + H2O -> ?; Escherichia coli [Bothwell 1976]
- 4.5S RNA, precursor to + H2O -> ? (enzyme complex formed with M1 RNA from E. coli and the protein moiety from E. coli or Bacillus subtilis are active. No activity with the enzyme complex formed with M1 RNA from Bacillus subtilis and the protein from either bacterial species); Bacillus subtilis, Escherichia coli [Guerrier-Takada 1983]
- 4.5S RNA, precursor to + H2O -> ? (generation of the 5'-terminus of the mature molecule); Escherichia coli [Baer 1990]
- bipartite pre-tRNA + H2O -> ? (substrate consists of two individual oligonucleotides (39 and 38 nucleotides) and lacks the anticodon loop); Thermotoga maritima, Thermotoga maritima DSM 3109 [Madrigal-Carrillo 2019]
- chloroplastic pre-tRNAPhe + H2O -> chloroplastic tRNAPhe + 5' leader of tRNA; Arabidopsis thaliana [Gobert 2010]
- deproteinized pre-rRNA + H2O -> mature deproteinized rRNA + 5'-oligonucleotide (large number of discrete cleavage sites); Saccharomyces cerevisiae [Xiao 2002]
- hepatitis C virus RNA + H2O -> ? (the catalytic RNase P RNA cleaves near the AUG start codon); Synechocystis sp. [Sabariegos 2004]
- human pre-tRNATyr + H2O -> human mature tRNATyr + 5'-oligonucleotide; Escherichia coli, Bacillus subtilis [Ando 2002, Ando 2003]
- influenza virus mRNA + H2O -> ?; Homo sapiens [Gopalan 2002]
- influenza virus mRNA + H2O -> ? (cells transfected with virus); Mus musculus [Gopalan 2002]
- mitochondrial pre-tRNACys + H2O -> mitochondrial tRNACys + 5' leader of tRNA; Arabidopsis thaliana [Gobert 2010]
- pbuE adenine riboswitch + H2O -> ? (RNase P cleaves in vitro the adenine riboswitch upstream of the pbuE gene which codes for an adenine efflux pump); Bacillus subtilis, Bacillus subtilis 168 [Seif 2008]
- phage antisense RNA (C4) + H2O -> ?; Escherichia coli [Braennvall 2007]
- phage f2RNA + H2O -> ? (degradation to a more limited extent than tRNA precursor); Escherichia coli, Escherichia coli MRE 600 [Robertson 1972]
- phi80-induced RNA + H2O -> ? (degradation to a more limited extent than tRNA precursor); Escherichia coli, Escherichia coli MRE 600 [Robertson 1972]
- pMini3pbUG + H2O -> ? (minihelix substrate, a fluorophore and a non-fluorescent quencher are added for FRET-based screening assays); Thermotoga maritima, Thermotoga maritima DSM 3109 [Madrigal-Carrillo 2019]
- pre-rRNA + H2O -> ? (RNase MRP is involved with the maturation of pre-rRNA but cleaves RNA primers in mitochondria and localizes to cytoplasmic P-bodies where it takes part in cell cycle-regulated turnover of selected mRNAs); Saccharomyces cerevisiae [Marvin 2009]
- pre-rRNA + H2O -> mature rRNA (RNase MRP); Saccharomyces cerevisiae [Xiao 2002]
- pre-rRNA + H2O -> mature rRNA + 5'-oligonucleotide (RNase MRP); Homo sapiens [Xiao 2002]
- pre-tRNA + H2O -> ?; Saccharomyces cerevisiae [Marvin 2009]
- pre-tRNA + H2O -> ? (in mitochondria, RNase P function has been taken over by an unrelated, protein-only enzyme activity); Homo sapiens [Marvin 2009]
- pre-tRNA + H2O -> mat-tRNA + 5'-oligoribonucleotide; Bacillus subtilis [Buck 2005]
- pre-tRNA + H2O -> mature tRNA + 5'-oligonucleotide; Spinacia oleracea [Xiao 2002]
- pre-tRNA + H2O -> mature tRNA + 5'-terminal oligonucleotide (the RNase P endonucleolytic activity is characterized by having structural but not sequence substrate requirements. This property leads to development of EGS technology, which utilizes a short antisense oligonucleotide that when forming a duplex with a target RNA induces its cleavage by RNase P); Acinetobacter baumannii, Acinetobacter baumannii ATCC 17978 [Davies-Sala 2018]
- pre-tRNA + H2O -> mature tRNA + 5'-terminal oligonucleotide (the identity of N(-2) and N(-3) relative to the cleavage site at N(1) primarily control alternative substrate selection and act at the level of association not the cleavage step. As a consequence, the specificity for N(-1), which contacts the active site and contributes to catalysis, is suppressed); Escherichia coli [Niland 2016]
- pre-tRNA + H2O -> tRNA + 5' leader of tRNA; Bacillus subtilis, Pyrobaculum sp. [Hsieh 2010, McClain 2010b, Koutmou 2011]
- pre-tRNA + H2O -> tRNA + 5' leader of tRNA (RNase P holoenzymes, reconstituted in vitro); Methanothermobacter thermautotrophicus, Pyrococcus furiosus, Methanocaldococcus jannaschii, Methanococcus maripaludis [Cho 2011]
- pre-tRNA + H2O -> tRNA + 5'-oligoribonucleotide; Homo sapiens, Dictyostelium discoideum, Mycoplasmopsis fermentans, Mycoplasmopsis gallinarum, Mycoplasma arthritidis, Mycoplasma gallisepticum, [Clostridium] innocuum, Mycoplasma iowae, Mycoplasma buccale, Mycoplasma salivarium, Mycoplasma mycoides, Mycoplasma capricolum, Mycoplasma pneumoniae, Mycoplasma genitalium, Ureaplasma parvum, Mycoplasmopsis felis, Mycoplasmopsis primatum, Mycoplasmopsis bovis, Mycoplasmopsis synoviae, Mycoplasma orale, Mesomycoplasma mobile, Mycoplasmopsis lipophila, Mycoplasma neurolyticum, Mycoplasmopsis pullorum, Mycoplasmopsis anatis, Mycoplasmopsis pulmonis, Mycoplasma hyorhinis, Mycoplasma hyopneumoniae, Mycoplasma flocculare, Mycoplasma pirum, Malacoplasma penetrans, Mycoplasma fastidiosum, Mycoplasma wenyonii, Mycoplasma suis, Mycoplasma ovis, Mycoplasma haemofelis, Mycoplasma coccoides, Mycoplasma haemocanis, Streptococcus pneumoniae, Streptococcus sanguinis, Streptococcus mutans, Streptococcus salivarius, Streptococcus mitis, Streptococcus oralis, Streptococcus gordonii, Streptococcus gallolyticus, Streptococcus anginosus, Streptococcus intermedius, Streptococcus constellatus, Streptococcus parasanguinis, Streptococcus cristatus, Streptococcus infantis, Thermus thermophilus, Mus musculus, Saccharomyces cerevisiae, Saccharomyces cerevisiae YSW1, Geobacillus stearothermophilus [Walker 2008, Holzmann 2008, Magoulas 2009, Peters 2008, Westling 2008, Linden 2008, Reiner 2008, Bai 2008, Esakova 2008, Kazantsev 2009, Lai 2010a, Ellis 2009]
- pre-tRNA + H2O -> tRNA + 5'-oligoribonucleotide (RNase P is a key enzyme acting early in the tRNA biogenesis pathway, which catalyses the endonucleolytic cleavage of the 5' leader sequence of precursor tRNAs and generates their 5' mature end); Homo sapiens [Vourekas 2009]
- pre-tRNA + H2O -> tRNA + 5'-oligoribonucleotide (RNase P is responsible for the 5'-end maturation of precursor tRNAs); Saccharomyces cerevisiae [Coughlin 2008]
- pre-tRNA + H2O -> tRNA + 5'-oligoribonucleotide (RNase P requires RNA for pre-tRNA processing. 2'-OH groups in the T stem-loop of the pre-tRNA that mediate contacts with the S-domain of the RNase P RNA); Bacillus subtilis [McClain 2010a]
- pre-tRNA + H2O -> tRNA + 5'-oligoribonucleotide (catalyzes 5' maturation of tRNAs. RNA component of RNase P is essential for pre-tRNA cleavage); Escherichia coli [McClain 2010a]
- pre-tRNA + H2O -> tRNA + 5'-oligoribonucleotide (removes 5' extensions from genuine mitochondrial tRNA precursors); Homo sapiens [Holzmann 2009]
- pre-tRNA + H2O -> tRNA + 5'-oligoribonucleotide (the RNase P ribozyme and the holoenzyme demonstrate strict shape specificity towards these RNAs, but the holoenzyme cannot distinguish a pre-tRNA from a hairpin RNA mimicking the top half of a pre-tRNA, both the ribozyme and the holoenzyme prefer longer acceptor-stem RNAs to shorter); Escherichia coli [Suwa 2009]
- pre-tRNA + H2O -> tRNA + 5'-oligoribonucleotide (the base at N-1 in the pre-tRNA interacts with A248 in the RNase P RNA); Escherichia coli [Lai 2010a]
- pre-tRNA + H2O -> tRNA + RNA sequence (a pre-tRNA is trapped on the CCA site and 5'-leader site first to form the Michaelis-complex. On this step, the shape of a substrate RNA is not recognized by the enzyme. After that, the T-arm site and the bottom half site cooperatively examine the shape of the substrate to achieve the transition state conformation. After the cleavage of the 5'-leader sequence, the enzyme-product complex turns to the non-transition state conformation, and the cleaved product is released from the enzyme); Escherichia coli [Fujimoto 2009]
- pre-tRNA mimic + H2O -> ? (small bipartite model substrate, smallest mimic of natural enzyme substrate consisting of a 4 bp stem and a 1 nucleotide 5'-flank, specific trans-cleavage at the canonical enzyme cleavage site); Escherichia coli [Hansen 2001]
- pre-tRNA mimic + H2O -> ? (small bipartite model substrates with different numbering of stem and 5'-flank base pairs, specific trans-cleavage at the canonical enzyme cleavage site, overview); Bacillus subtilis [Hansen 2001]
- pre-tRNA mimic a + H2O -> ? (mimic of natural enzyme substrate consisting of a 7 bp stem and a 3 nucleotide 5'-flank); Bacillus subtilis, Escherichia coli [Hansen 2001]
- pre-tRNA mimic b + H2O -> ? (mimic of natural enzyme substrate consisting of a 7 bp stem and a 1 nucleotide 5'-flank); Bacillus subtilis, Escherichia coli [Hansen 2001]
- pre-tRNA mimic c + H2O -> ? (mimic of natural enzyme substrate consisting of a 4 bp stem and a 3 nucleotide 5'-flank); Bacillus subtilis, Escherichia coli [Hansen 2001]
- pre-tRNA mimic d + H2O -> ? (mimic of natural enzyme substrate consisting of a 4 bp stem and a 1 nucleotide 5'-flank); Bacillus subtilis, Escherichia coli [Hansen 2001]
- pre-tRNA precursor + H2O -> mat-tRNA + RNA; Escherichia coli [Buck 2005]
- pre-tRNA precursor + H2O -> tRNA + 5'-oligoribonucleotide; Homo sapiens, Bos taurus, Haloferax volcanii, Salmonella enterica subsp. enterica serovar Typhimurium, Bacillus subtilis, Escherichia coli, Saccharomyces cerevisiae, Xenopus laevis, Schizosaccharomyces pombe, Brevibacillus brevis, Geobacillus stearothermophilus, Priestia megaterium, Pseudomonas fluorescens, Thermus aquaticus, Thermotoga neapolitana, Thermotoga maritima, Deinococcus radiodurans, Sulfolobus acidocaldarius, Clostridium sporogenes, Cyanophora paradoxa, Chlamydia sp., Pyrococcus horikoshii, Bacillus subtilis 168 [Altman 1989a, Cech 1986, Pace 1990, Vioque 1988, James 1988, Reich 1986, Gold 1986, Guerrier-Takada 1986, Gardiner 1985, Sakamoto 1983, Kole 1980, Brown 1993, Hollingsworth 1986, Lee 1989, Kilani 1999, Kirsebom 1999, Kline 1981, Akaboshi 1980, Tranguch 1994, LaGrandeur 1993, Baer 1990, Roselli 1990, Kilani 2000, Niranjanakumari 1998, Cordier 1999]
- pre-tRNA precursor + H2O -> tRNA + 5'-oligoribonucleotide; further papers [Jarrous 1998, Rossmanith 1998, Berchanski 2008, Kirsebom 2009, Cuzic 2008, Honda 2008, Trang 2008, Reiner 2008, Seif 2008, Kazantsev 2009]
- pre-tRNA precursor + H2O -> tRNA + 5'-oligoribonucleotide (E. coli tRNATyr); Escherichia coli [Kole 1981]
- pre-tRNA precursor + H2O -> tRNA + 5'-oligoribonucleotide (E. coli tRNATyr precursor); Escherichia coli, Homo sapiens, Gallus gallus, Rattus norvegicus [Koski 1976, Bowman 1980, Jayanthi 1992]
- pre-tRNA precursor + H2O -> tRNA + 5'-oligoribonucleotide (Gln-Leu tRNA dimeric precursor from bacteriophage T4-infected E. coli); Bacillus subtilis [Gardiner 1980]
- pre-tRNA precursor + H2O -> tRNA + 5'-oligoribonucleotide (M1 RNA alone and the RNAse P holoenzyme from E. coli cleave the tRNA-like structure of TYMV RNA in vitro at the 5'-side of the quasi-helical structure to generate 5'-phosphate and 3'-hydroxyl groups in the cleavage products. The intact pseudoknot structure in the substrate is not required for the reaction catalyzed by M1 RNA alone, but its presence markedly improves the efficiency of the reaction); Escherichia coli [Guerrier-Takada 1988]
- pre-tRNA precursor + H2O -> tRNA + 5'-oligoribonucleotide (RNA moiety can cleave pre-rRNA in buffers containing either 60 mM Mg2+ or 10 mM Mg2+ plus 1 mM spermidine); Bacillus subtilis, Escherichia coli [Guerrier-Takada 1983]
- pre-tRNA precursor + H2O -> tRNA + 5'-oligoribonucleotide (RNAs in a T-shape structure can be substrates for the ribozyme reactions even at low concentrations of magnesium ions. The RNA in a natural L-shape is the best substrate for both the ribozyme and the holo enzyme); Escherichia coli [Tanaka 2005]
- pre-tRNA precursor + H2O -> tRNA + 5'-oligoribonucleotide (Schizosaccharomyces pombe tRNA precursor derived from the sup S1 and sup3-e tRNASer genes); Schizosaccharomyces pombe [Drainas 1989]
- pre-tRNA precursor + H2O -> tRNA + 5'-oligoribonucleotide (Synechocystis 6803 precursor tRNAGln); Synechocystis sp. [Pascual 1996]
- pre-tRNA precursor + H2O -> tRNA + 5'-oligoribonucleotide (T4-encoded dimeric tRNA precursor); Escherichia coli [Kole 1981]
- pre-tRNA precursor + H2O -> tRNA + 5'-oligoribonucleotide (bacteriophage phi80-induced RNA which is 62 nucleotides long; product: cleaves bacteriophage phi80-induced RNA which is 62 nucleotides long to yield two specific fragments 25 and 37 nucleotides long); Escherichia coli [Bothwell 1976]
- pre-tRNA precursor + H2O -> tRNA + 5'-oligoribonucleotide (cleavage of pre-tRNAAsp catalyzed by circular RNase P RNA is slightly faster than with the linear form); Bacillus subtilis [Puttaraju 1995]
- pre-tRNA precursor + H2O -> tRNA + 5'-oligoribonucleotide (cleaves synthetic pre-tRNAAsp by a single endonucleolytic action to generate 5'-end matured tRNA and an intact 5' leader); Aspergillus nidulans [Lee 1996]
- pre-tRNA precursor + H2O -> tRNA + 5'-oligoribonucleotide (cleaves the 5'-leader sequence of precursor tRNAs during their maturation); Pyrococcus furiosus [Amero 2008]
- pre-tRNA precursor + H2O -> tRNA + 5'-oligoribonucleotide (cleaves the G residue at the +1 position in pre-tRNAHis); Aspergillus nidulans [Han 1998]
- pre-tRNA precursor + H2O -> tRNA + 5'-oligoribonucleotide (cleaves the precursor to E. coli suppressor tRNATyr at the same site as E. coli RNase P); Homo sapiens, Haloferax volcanii [Doersen 1985, Lawrence 1987]
- pre-tRNA precursor + H2O -> tRNA + 5'-oligoribonucleotide (cleaves the precursor to Schizosaccharomyces pombe suppressor tRNASer at the same site as Schizosaccharomyces pombe RNase P, producing the mature 5' end of tRNASer); Dictyostelium discoideum [Stathopoulos 1995]
- pre-tRNA precursor + H2O -> tRNA + 5'-oligoribonucleotide (naturally occuring and selectively altered precursor tRNA molecules. Alterations in the intervening sequence reduce the susceptibility of the substrate to cleavage by RNase P); Saccharomyces cerevisiae [Leontis 1988]
- pre-tRNA precursor + H2O -> tRNA + 5'-oligoribonucleotide (only slightly influenced by the T-stem sequence, but critically dependent on the presence of the 3'-terminal CCA end); Prochlorothrix hollandica [Fingerhut 1998]
- pre-tRNA precursor + H2O -> tRNA + 5'-oligoribonucleotide (pTyrA54, a mutant tRNA precursor with a base change that can potentially complement the U334 mutation in M1 RNA); Escherichia coli [Baer 1988]
- pre-tRNA precursor + H2O -> tRNA + 5'-oligoribonucleotide (pre-tRNAAsp); Methanothermobacter thermautotrophicus, Methanocaldococcus jannaschii [Andrews 1999]
- pre-tRNA precursor + H2O -> tRNA + 5'-oligoribonucleotide (pre-tRNATyr); Escherichia coli, Escherichia coli MRE 600, Synechocystis sp., Prochlorothrix hollandica [Stark 1978, Robertson 1972, Pascual 1996, Fingerhut 1998]
- pre-tRNA precursor + H2O -> tRNA + 5'-oligoribonucleotide (single endonucleolytic scission in E. coli tRNATyr precursor, thereby separating the 41 extra nucleotides on the 5' end of the precursor molecule from the 5' terminal sequence of the mature tRNATyr molecule); Escherichia coli, Homo sapiens [Koski 1976]

Enzyme: EC 3.1.26.5: ribonuclease P.

References:
[Altman 1989a] Altman, S. Ribonuclease P: an enzyme with a catalytic RNA subunit (1989), Adv. Enzymol. Relat. Areas Mol. Biol., 62, 1-36.
[Cech 1986] Cech, T.R.; Bass, B.L. Biological catalysis by RNA (1986), Annu. Rev. Biochem., 55, 599-629.
[Pace 1990] Pace, N.R.; Smith, D. Ribonuclease P: function and variation (1990), J. Biol. Chem., 265, 3587-3590.
[Vioque 1988] Vioque, A.; Arnez, J.; Altman, S. Protein-RNA interactions in the RNase P holoenzyme from Escherichia coli (1988), J. Mol. Biol., 202, 835-848.
[James 1988] James, B.D.; Olsen, G.J.; Liu, J.; Pace, N.R. The secondary structure of ribonuclease P RNA, the catalytic element of a ribonucleoprotein enzyme (1988), Cell, 52, 19-26.
[Guerrier-Takada 1988] Guerrier-Takada, C.; van Belkum, A.; Pleij, C.W.A.; Altman, S. Novel reactions of RNAase P with a tRNA-like structure in turnip yellow mosaic virus RNA (1988), Cell, 53, 267-272.
[Reich 1986] Reich, C.; Gardiner, K.J.; Olsen, G.J.; Pace, B.; Marsh, T.L.; Pace, N.P. The RNA component of the Bacillus subtilis RNase P. Sequence, activity, and partial secondary structure (1986), J. Biol. Chem., 261, 7888-7893.
[Gold 1986] Gold, H.A.; Altman, S. Reconstitution of RNAase P activity using inactive subunits from E. coli and HeLa cells (1986), Cell, 44, 243-249.
[Guerrier-Takada 1986] Guerrier-Takada, C.; Haydock, K.; Allen, L.; Altman, S. Metal ion requirements and other aspects of the reaction catalyzed by M1 RNA, the RNA subunit of ribonuclease P from Escherichia coli (1986), Biochemistry, 25, 1509-1515.
[Gardiner 1985] Gardiner, K.J.; Marsh, T.L.; Pace, N.R. Ion dependence of the Bacillus subtilis RNase P reaction (1985), J. Biol. Chem., 260, 5415-5419.
[Guerrier-Takada 1983] Guerrier-Takada, C.; Gardiner, K.; Marsh, T.; Pace, N.; Altman, S. The RNA moiety of ribonuclease P is the catalytic subunit of the enzyme (1983), Cell, 35, 849-857.
[Sakamoto 1983] Sakamoto, H.; Kimura, N.; Nagawa, F.; Shimura, Y. Nucleotide sequence and stability of the RNA component of RNase P from a temperature-sensitive mutant of E. coli (1983), Nucleic Acids Res., 11, 8237-8251.
[Kole 1981] Kole, R.; Altman, S. Properties of purified ribonuclease P from Escherichia coli (1981), Biochemistry, 20, 1902-1906.
[Bothwell 1976] Bothwell, A.L.M.; Stark, B.C.; Altman, S. Ribonuclease P substrate specificity: cleavage of a bacteriophage phi80-induced RNA (1976), Proc. Natl. Acad. Sci. USA, 73, 1912-1916.
[Gardiner 1980] Gardiner, K.; Pace, N.R. RNase P of Bacillus subtilis has a RNA component (1980), J. Biol. Chem., 255, 7507-7509.
[Kole 1980] Kole, R.; Baer, M.F.; Stark, B.C.; Altman, S. E. coli RNAase P has a required RNA component in vivo (1980), Cell, 19, 881-887.
[Stark 1978] Stark, B.C.; Kole, R.; Bowman, E.J.; Altman, S. Ribonuclease P: an enzyme with an essential RNA component (1978), Proc. Natl. Acad. Sci. USA, 75, 3717-3721.
[Brown 1993] Brown, J.W.; Haas, E.S.; Pace, N.R. Characterization of ribonuclease P RNAs from thermophilic bacteria (1993), Nucleic Acids Res., 21, 671-679.
[Robertson 1972] Robertson, H.D.; Altman, S.; Smith, J.D. Purification and properties of a specific Escherichia coli ribonuclease which cleaves a tyrosine transfer ribonucleic acid precursor (1972), J. Biol. Chem., 247, 5243-5251.
[Koski 1976] Koski, R.A.; Bothwell, A.L.M.; Altman, S. Identification of a ribonuclease P-like activity from human KB cells (1976), Cell, 9, 101-116.
[Leontis 1988] Leontis, N.; DaLio, A.; Strobel, M.; Engelke, D. Effects of tRNA-intron structure on cleavage of precursor tRNAs by RNase P from Saccharomyces cerevisiae (1988), Nucleic Acids Res., 16, 2537-2552.
[Hollingsworth 1986] Hollingsworth, M.J.; Martin, N.C. RNase P activity in the mitochondria of Saccharomyces cerevisiae depends on both mitochondrion and nucleus-encoded components (1986), Mol. Cell. Biol., 6, 1058-1064.
[Lee 1989] Lee, J.Y.; Engelke, D.R. Partial characterization of an RNA component that copurifies with Saccharomyces cerevisiae RNase P (1989), Mol. Cell. Biol., 9, 2536-2543.
[Kilani 1999] Kilani, A.F.; Jo, S.; Kim, J.; Nepomuceno, E.; Trang, P.; Liu, F. Characterization of a RNase P ribozyme variant that efficiently cleaves the mRNA sequences of human herpes simplex virus 1 (1999), Nucleic Acids Symp. Ser., 41, 21-23.
[Kirsebom 1999] Kirsebom, L. Inhibition and other aspects of RNase P cleavage (1999), Nucleic Acids Symp. Ser., 41, 17-20.
[Kline 1981] Kline, L.; Nishikawa, S.; Soel, D. Partial purification of RNase P from Schizosaccharomyces pombe (1981), J. Biol. Chem., 256, 5058-5063.
[Drainas 1989] Drainas, D.; Zimmerly, S.; Willis, I.; Soell, D. Substrate structural requirements of Schizosaccharomyces pombe RNase P (1989), FEBS Lett., 251, 84-88.
[Doersen 1985] Doersen, C.J.; Guerrier-Takada, C.; Altman, S.; Attardi, G. Characterization of an RNase P activity from HeLa cell mitochondria. Comparison with the cytosol RNase P activity (1985), J. Biol. Chem., 260, 5942-5949.
[Akaboshi 1980] Akaboshi, E.; Guerrier-Takada, C.; Altman, S. Veal heart ribonuclease P has an essential RNA component (1980), Biochem. Biophys. Res. Commun., 96, 831-837.
[Bowman 1980] Bowman, E.J.; Altman, S. Identification of ribonuclease P activity from chick embryos (1980), Biochim. Biophys. Acta, 613, 439-447.
[Lawrence 1987] Lawrence, N.; Wesolowski, D.; Gold, H.; Bartkiewicz, M.; Guerrier-Takada, C.; McClain, W.H.; Altman, S. Characteristics of ribonuclease P from various organisms (1987), Cold Spring Harbor Symp. Quant. Biol., 52, 233-238.
[Puttaraju 1995] Puttaraju, M.; Beebe, J.A.; Niranjanakumari, S.; Been, M.D.; Fierke, C.A. Generation and characterization of circular Bacillus subtilis RNase P RNA; activation by RNase P protein (1995), Nucleic Acids Symp. Ser., 33, 92-94.
[Tranguch 1994] Tranguch, A.J.; Kindelberger, D.W.; Rohlman, C.E.; Lee, J.Y.; Engelke, D.R. Structure-sensitive RNA footprinting of yeast nuclear ribonuclease P (1994), Biochemistry, 33, 1778-1787.
[LaGrandeur 1993] LaGrandeur, T.E.; Darr, S.C.; Haas, E.S.; Pace, N.R. Characterization of the RNase P RNA of Sulfolobus acidocaldarius (1993), J. Bacteriol., 175, 5043-5048.
[Baer 1990] Baer, M.F.; Arnez, J.G.; Guerrier-Takada, C.; Vioque, A.; Altman, S. Preparation and characterization of RNase P from Escherichia coli (1990), Methods Enzymol., 181, 569-582.
[Jayanthi 1992] Jayanthi, G.P.; van Tuyle, G.C. Characterization of ribonuclease P isolated from rat liver cytosol (1992), Arch. Biochem. Biophys., 296, 264-270.
[Roselli 1990] Roselli, D.M.; Marsh, T.L. Purification and characterization of RNase P from Clostridium sporogenes (1990), Mol. Microbiol., 4, 1393-1400.
[Kilani 2000] Kilani, A.F.; Trang, P.; Jo, S.; Hsu, A.; Kim, J.; Nepomuceno, E.; Liou, K.; Liu, F. RNase P ribozymes selected in vitro to cleave a viral mRNA effectively inhibit its expression in cell culture (2000), J. Biol. Chem., 275, 10611-10622.
[Niranjanakumari 1998] Niranjanakumari, S.; Kurz, J.C.; Fierke, C.A. Expression, purification and characterization of the recombinant ribonuclease P protein component from Bacillus subtilis (1998), Nucleic Acids Res., 26, 3090-3096.
[Cordier 1999] Cordier, A.; Schoen, A. Cyanelle RNase P: RNA structure analysis and holoenzyme properties of an organellar ribonucleoprotein enzyme (1999), J. Mol. Biol., 289, 9-20.
[Lee 1996] Lee, Y.C.; Lee, B.J.; Hwang, D.S.; Kang, H.S. Purification and characterization of mitochondrial ribonuclease P from Aspergillus nidulans (1996), Eur. J. Biochem., 235, 289-296.
[Han 1998] Han, S.J.; Lee, B.J.; Kang, H.S. Purification and characterization of the nuclear ribonuclease P of Aspergillus nidulans (1998), Eur. J. Biochem., 251, 244-251.
[Stathopoulos 1995] Stathopoulos, C.; Kalpaxis, D.L.; Drainas, D. Partial purification and characterization of RNase P from Dictyostelium discoideum (1995), Eur. J. Biochem., 228, 976-980.
[Andrews 1999] Andrews, A.J.; Brown, J.W. The partial purification of Methanococcus jannaschii RNase P holoenzyme (1999), Nucleic Acids Symp. Ser., 41, 60-62.
[Pascual 1996] Pascual, A.; Vioque, A. Cloning, purification and characterization of the protein subunit of ribonuclease P from the cyanobacterium Synechocystis sp. PCC 6803 (1996), Eur. J. Biochem., 241, 17-24.
[Jarrous 1998] Jarrous, N.; Eder, P.S.; Guerrier-Takada, C.; Hoog, C.; Altman,S. Autoantigenic properties of some protein subunits of catalytically active complexes of human ribonuclease P (1998), RNA, 4, 407-417.
[Rossmanith 1998] Rossmanith, W.; Karwan, R.M. Characterization of human mitochondrial RNase P: novel aspects in tRNA processing (1998), Biochem. Biophys. Res. Commun., 247, 234-241.
[Baer 1988] Baer, M.F.; Reilly, R.M.; McCorkle, G.M.; Hai, T.Y.; Altman, S.; RajBhandary, U.L. The recognition by RNaseP of precursor tRNAs (1988), J. Biol. Chem., 263, 2344-2351.
[Fingerhut 1998] Fingerhut, C.; Schoen, A. Sequence and functional characterization of RNase P RNA from the chl alb containing cyanobacterium Prochlorothrix hollandica (1998), FEBS Lett., 428, 161-164.
[Xiao 2002] Xiao, S.; Scott, F.; Fierke, C.A.; Engelke, D.R. Eukaryotic ribonuclease P: a plurality of ribonucleoprotein enzymes (2002), Annu. Rev. Biochem., 71, 165-189.
[Ando 2002] Ando, T.; Tanaka, T.; Hori, Y.; Kikuchi, Y. Kinetics of hyperprocessing reaction of human tyrosine tRNA by ribonuclease P ribozyme from Escherichia coli (2002), Biosci. Biotechnol. Biochem., 66, 1967-1971.
[Ando 2003] Ando, T.; Tanaka, T.; Kikuchi, Y. Comparative analyses of hairpin substrate recognition by Escherichia coli and Bacillus subtilis ribonuclease P ribozymes (2003), Biosci. Biotechnol. Biochem., 67, 1825-1827.
[Gopalan 2002] Gopalan, V.; Vioque, A.; Altman, S. RNase P: variations and uses (2002), J. Biol. Chem., 277, 6759-6762.
[Xiao 2001] Xiao, S.; Houser-Scott, F.; Engelke, D.R. Eukaryotic ribonuclease P: increased complexity to cope with the nuclear pre-tRNA pathway (2001), J. Cell. Physiol., 187, 11-20.
[Christian 2002b] Christian, E.L.; Zahler, N.H.; Kaye, N.M.; Harris, M.E. Analysis of substrate recognition by the ribonucleoprotein endonuclease RNase P (2002), Methods, 28, 307-322.
[Hansen 2001] Hansen, A.; Pfeiffer, T.; Zuleeg, T.; Limmer, S.; Ciesiolka, J.; Feltens, R.; Hartmann, R.K. Exploring the minimal substrate requirements for trans-cleavage by RNase P holoenzymes from Escherichia coli and Bacillus subtilis (2001), Mol. Microbiol., 41, 131-143.
[Krasilnikov 2003] Krasilnikov, A.S.; Yang, X.; Pan, T.; Mondragon, A. Crystal structure of the specificity domain of ribonuclease P (2003), Nature, 421, 760-764.
[Tanaka 2005] Tanaka, T.; Nagai, Y.; Kikuchi, Y. Substrate shape preference of Escherichia coli ribonuclease P ribozyme and holo enzyme using bottom-half part-shifting variants of pre-tRNA (2005), Biosci. Biotechnol. Biochem., 69, 1992-1994.
[Buck 2005] Buck, A.H.; Dalby, A.B.; Poole, A.W.; Kazantsev, A.V.; Pace, N.R. Protein activation of a ribozyme: the role of bacterial RNase P protein (2005), EMBO J., 24, 3360-3368.
[Sabariegos 2004] Sabariegos, R.; Nadal, A.; Beguiristain, N.; Piron, M.; Gomez, J. Catalytic RNase P RNA from Synechocystis sp. cleaves the hepatitis C virus RNA near the AUG start codon (2004), FEBS Lett., 577, 517-522.
[Braennvall 2007] Braennvall, M.; Kikovska, E.; Wu, S.; Kirsebom, L.A. Evidence for induced fit in bacterial RNase P RNA-mediated cleavage (2007), J. Mol. Biol., 372, 1149-1164.
[Amero 2008] Amero, C.D.; Boomershine, W.P.; Xu, Y.; Foster, M. Solution structure of Pyrococcus furiosus RPP21, a component of the archaeal RNase P holoenzyme, and interactions with its RPP29 protein partner (2008), Biochemistry, 47, 11704-11710.
[Berchanski 2008] Berchanski, A.; Lapidot, A. Bacterial RNase P RNA is a drug target for aminoglycoside-arginine conjugates (2008), Bioconjug. Chem., 19, 1896-1906.
[Walker 2008] Walker, S.C.; Engelke, D.R. A protein-only RNase P in human mitochondria (2008), Cell, 135, 412-414.
[Holzmann 2008] Holzmann, J.; Frank, P.; Loeffler, E.; Bennett, K.L.; Gerner, C.; Rossmanith, W. RNase P without RNA: identification and functional reconstitution of the human mitochondrial tRNA processing enzyme (2008), Cell, 135, 462-474.
[Magoulas 2009] Magoulas, G.; Papaioannou, D.; Papadimou, E.; Drainas, D. Preparation of spermine conjugates with acidic retinoids with potent ribonuclease P inhibitory activity (2009), Eur. J. Med. Chem., 44, 2689-2695.
[Vourekas 2009] Vourekas, A.; Vryzaki, E.; Toumpeki, C.; Stamatopoulou, V.; Monastirli, A.; Tsambaos, D.; Drainas, D. Partial purification and characterization of RNase P from human peripheral lymphocytes (2009), Exp. Dermatol., 18, 130-133.
[Kirsebom 2009] Kirsebom, L.A.; Trobro, S. RNase P RNA-mediated cleavage (2009), IUBMB Life, 61, 189-200.
[Suwa 2009] Suwa, S.; Nagai, Y.; Fujimoto, A.; Kikuchi, Y.; Tanaka, T. Analysis on substrate specificity of Escherichia coli ribonuclease P using shape variants of pre-tRNA: proposal of subsites model for substrate shape recognition (2009), J. Biochem., 145, 151-160.
[Peters 2008] Peters, I.R.; Helps, C.R.; McAuliffe, L.; Neimark, H.; Lappin, M.R.; Gruffydd-Jones, T.J.; Day, M.J.; Hoelzle, L.E.; Willi, B.; Meli, M.; Hofmann-Lehmann, R.; Tasker, S. RNase P RNA gene (rnpB) phylogeny of Hemoplasmas and other Mycoplasma species (2008), J. Clin. Microbiol., 46, 1873-1877.
[Westling 2008] Westling, K.; Julander, I.; Ljungman, P.; Vondracek, M.; Wretlind, B.; Jalal, S. Identification of species of viridans group streptococci in clinical blood culture isolates by sequence analysis of the RNase P RNA gene, rnpB (2008), J. Infect., 56, 204-210.
[Cuzic 2008] Cuzic, S.; Heidemann, K.A.; Woehnert, J.; Hartmann, R.K. Escherichia coli RNase P RNA: substrate ribose modifications at G+1, but not nucleotide -1/+73 base pairing, affect the transition state for cleavage chemistry (2008), J. Mol. Biol., 379, 1-8.
[Honda 2008] Honda, T.; Kakuta, Y.; Kimura, K.; Saho, J.; Kimura, M. Structure of an archaeal homolog of the human protein complex Rpp21-Rpp29 that is a key core component for the assembly of active ribonuclease P (2008), J. Mol. Biol., 384, 652-662.
[Trang 2008] Trang, P.; Liu, F. Mapping the regions of RNase P catalytic RNA that are potentially in close contact with its protein cofactor (2008), Methods Mol. Biol., 488, 267-277.
[Linden 2008] Linden, M.H.; Hartmann, R.K.; Klostermeier, D. The putative RNase P motif in the DEAD box helicase Hera is dispensable for efficient interaction with RNA and helicase activity (2008), Nucleic Acids Res., 36, 5800-5811.
[Reiner 2008] Reiner, R.; Krasnov-Yoeli, N.; Dehtiar, Y.; Jarrous, N. Function and assembly of a chromatin-associated RNase P that is required for efficient transcription by RNA polymerase I (2008), PLoS ONE, 3, e4072.
[Bai 2008] Bai, Y.; Trang, P.; Li, H.; Kim, K.; Zhou, T.; Liu, F. Effective inhibition in animals of viral pathogenesis by a ribozyme derived from RNase P catalytic RNA (2008), Proc. Natl. Acad. Sci. USA, 105, 10919-10924.
[Coughlin 2008] Coughlin, D.J.; Pleiss, J.A.; Walker, S.C.; Whitworth, G.B.; Engelke, D.R. Genome-wide search for yeast RNase P substrates reveals role in maturation of intron-encoded box C/D small nucleolar RNAs (2008), Proc. Natl. Acad. Sci. USA, 105, 12218-12223.
[Seif 2008] Seif, E.; Altman, S. RNase P cleaves the adenine riboswitch and stabilizes pbuE mRNA in Bacillus subtilis (2008), RNA, 14, 1237-1243.
[Esakova 2008] Esakova, O.; Perederina, A.; Quan, C.; Schmitt, M.E.; Krasilnikov, A.S. Footprinting analysis demonstrates extensive similarity between eukaryotic RNase P and RNase MRP holoenzymes (2008), RNA, 14, 1558-1567.
[Kazantsev 2009] Kazantsev, A.V.; Krivenko, A.A.; Pace, N.R. Mapping metal-binding sites in the catalytic domain of bacterial RNase P RNA (2009), RNA, 15, 266-276.
[Lai 2010a] Lai, L.B.; Vioque, A.; Kirsebom, L.A.; Gopalan, V. Unexpected diversity of RNase P, an ancient tRNA processing enzyme: challenges and prospects (2010), FEBS Lett., 584, 287-296.
[McClain 2010a] McClain, W.H.; Lai, L.B.; Gopalan, V. Trials, travails and triumphs: an account of RNA catalysis in RNase P (2010), J. Mol. Biol., 397, 627-646.
[Holzmann 2009] Holzmann, J.; Rossmanith, W. tRNA recognition, processing, and disease: hypotheses around an unorthodox type of RNase P in human mitochondria (2009), Mitochondrion, 9, 284-288.
[Fujimoto 2009] Fujimoto, A.; Kikuchi, Y.; Tanaka, T. Substrate recognition of pre-tRNA by ribonuclease P-subsite model of natural ribozyme originated from Escherichia coli (2009), Nucleic Acids Symp. Ser., 53, 35-36.
[Ellis 2009] Ellis, J.; Brown, J. The RNase P family (2009), RNA Biol., 6, 362-369.
[Marvin 2009] Marvin, M.C.; Engelke, D.R. RNase P: increased versatility through protein complexity? (2009), RNA Biol., 6, 40-42.
[Hsieh 2010] Hsieh, J.; Koutmou, K.S.; Rueda, D.; Koutmos, M.; Walter, N.G.; Fierke, C.A. A divalent cation stabilizes the active conformation of the B. subtilis RNase P x pre-tRNA complex: a role for an inner-sphere metal ion in RNase P (2010), J. Mol. Biol., 400, 38-51.
[Cho 2011] Cho, I.M.; Kazakov, S.A.; Gopalan, V. Evidence for recycling of external guide sequences during cleavage of bipartite substrates in vitro by reconstituted archaeal RNase P (2011), J. Mol. Biol., 405, 1121-1127.
[Gobert 2010] Gobert, A.; Gutmann, B.; Taschner, A.; Goessringer, M.; Holzmann, J.; Hartmann, R.K.; Rossmanith, W.; Giege, P. A single Arabidopsis organellar protein has RNase P activity (2010), Nat. Struct. Mol. Biol., 17, 740-744.
[McClain 2010b] McClain, W. Discovery of a mini-RNase P in archaea (2010), Proc. Natl. Acad. Sci. USA, 107, 22371-22372.
[Koutmou 2011] Koutmou, K.S.; Day-Storms, J.J.; Fierke, C.A. The RNR motif of B. subtilis RNase P protein interacts with both PRNA and pre-tRNA to stabilize an active conformer (2011), RNA, 17, 1225-1235.
[Yandek 2013] Yandek, L.E.; Lin, H.C.; Harris, M.E. Alternative substrate kinetics of Escherichia coli ribonuclease P: determination of relative rate constants by internal competition (2013), J. Biol. Chem., 288, 8342-8354.
[Wu 2012] Wu, S.; Kikovska, E.; Lindell, M.; Kirsebom, L.A. Cleavage mediated by the catalytic domain of bacterial RNase P RNA (2012), J. Mol. Biol., 422, 204-214.
[Gobert 2013] Gobert, A.; Pinker, F.; Fuchsbauer, O.; Gutmann, B.; Boutin, R.; Roblin, P.; Sauter, C.; Giege, P. Structural insights into protein-only RNase P complexed with tRNA (2013), Nat. Commun., 4, 1353-1360.
[Krehan 2012] Krehan, M.; Heubeck, C.; Menzel, N.; Seibel, P.; Schoen, A. RNase MRP RNA and RNase P activity in plants are associated with a Pop1p containing complex (2012), Nucleic Acids Res., 40, 7956-7966.
[Howard 2013] Howard, M.J.; Liu, X.; Lim, W.H.; Klemm, B.P.; Fierke, C.A.; Koutmos, M.; Engelke, D.R. RNase P enzymes: divergent scaffolds for a conserved biological reaction (2013), RNA Biol., 10, 909-914.
[Niland 2016] Niland, C.N.; Zhao, J.; Lin, H.C.; Anderson, D.R.; Jankowsky, E.; Harris, M.E. Determination of the specificity landscape for ribonuclease P processing of precursor tRNA 5 leader sequences (2016), ACS Chem. Biol., 11, 2285-2292 .
[Davies-Sala 2018] Davies-Sala, C.; Jani, S.; Zorreguieta, A.; Tolmasky, M.E. Identification of the Acinetobacter baumannii ribonuclease P catalytic subunit cleavage of a target mRNA in the presence of an external guide sequence (2018), Front. Microbiol., 9, 2408 .
[Madrigal-Carrillo 2019] Madrigal-Carrillo, E.A.; Diaz-Tufinio, C.A.; Santamaria-Suarez, H.A.; Arciniega, M.; Torres-Larios, A. A screening platform to monitor RNA processing and protein-RNA interactions in ribonuclease P uncovers a small molecule inhibitor (2019), Nucleic Acids Res., 47, 6425-6438.